NDRG1 (Homo sapiens): relations recorded in PhosphoSitePlus

NDRG1 has its phosphorylation controlled by GSK3A [PMID 15461589, 19362540, 19651622, 20068231, 20071362, 20736484 and 11 more]; MTOR [PMID 15461589, 18787837, 18925875, 19651622, 19688729, 20028854 and 19 more]; PIM1 [PMID 15302935, 15461589, 16964243, 17220478, 18669648, 19362540 and 44 more]; PRKACA [PMID 15302935, 15461589, 16964243, 17220478, 18491316, 18669648 and 52 more]; SGK1 [PMID 15302935, 15461589, 16964243, 17220478, 18491316, 18669648 and 65 more].
NDRG1 has its state changed by SGK1 [PMID 15302935, 15461589, 16964243, 17220478, 18491316, 18669648 and 66 more].